Biosynthesis of Odilorhabdin NOSO-95A, Odilorhabdin NOSO-95B, Odilorhabdin NOSO-95C in Xenorhabdus nematophila AN6/1

Organism: Xenorhabdus nematophila AN6/1 (NCBI taxon 1437823)
Biosynthetic class: NRPS, Type I
Locus: LN681227.1, positions 2379690-2423130
Annotation: completeness unknown, quality questionable.

Compounds
Odilorhabdin NOSO-95A: C54H101N23O14, 1295.7898 Da; SMILES C1C[C@H](N(C1)C(=O)[C@@H](CCCN)NC(=O)CNC(=O)[C@H]([C@H](CN)O)NC(=O)[C@H]([C@H](CN)O)NC(=O)[C@H](CCCCN)N)C(=O)N[C@@H](CC2=CN=CN2)C(=O)N[C@@H](CC[C@@H](CN)O)C(=O)N/C(=C\CCN=C(N)N)/C(=O)N[C@@H](CC[C@@H](CN)O)C(=O)NCCCCN; bioactivity: Antibiotic (antibacterial) (tested, not observed); structure evidence: NMR [doi:10.1016/j.molcel.2018.03.001]; Other (Acid hydrolysis and Marfey's method) [doi:10.1016/j.molcel.2018.03.001]; Mass spectrometry [doi:10.1016/j.molcel.2018.03.001]; database ids pubchem:146684503, npatlas:NPA028338
Odilorhabdin NOSO-95B: C54H101N23O13, 1279.7949 Da; SMILES O=C([C@H](NC(CNC([C@@H](NC([C@@H](NC([C@@H](N)CCCCN)=O)[C@@H](O)CN)=O)[C@@H](O)CN)=O)=O)CCCN)N1[C@H](C(N[C@H](C(N[C@H](C(N/C(C(N[C@H](C(NCCCCN)=O)CCC[C@H](O)N)=O)=C\CC/N=C(N)\N)=O)CCCCN)=O)CC2=CN=CN2)=O)CCC1; bioactivity: Antibiotic (antibacterial) (tested, not observed); structure evidence: NMR [doi:10.1016/j.molcel.2018.03.001]; Other (Acid hydrolysis and Marfey's method) [doi:10.1016/j.molcel.2018.03.001]; Mass spectrometry [doi:10.1016/j.molcel.2018.03.001]; database ids pubchem:146684504, npatlas:NPA028339
Odilorhabdin NOSO-95C: C54H101N23O12, 1263.8000 Da; SMILES C1C[C@H](N(C1)C(=O)[C@@H](CCCN)NC(=O)CNC(=O)[C@H]([C@H](CN)O)NC(=O)[C@H]([C@H](CN)O)NC(=O)[C@H](CCCCN)N)C(=O)N[C@@H](CC2=CN=CN2)C(=O)N[C@@H](CCCCN)C(=O)N/C(=C\CCN=C(N)N)/C(=O)N[C@@H](CCCCN)C(=O)NCCCCN; bioactivity: Antibiotic (antibacterial) (tested, not observed); structure evidence: NMR [doi:10.1016/j.molcel.2018.03.001]; Other (Acid hydrolysis and Marfey's method) [doi:10.1016/j.molcel.2018.03.001]; Mass spectrometry [doi:10.1016/j.molcel.2018.03.001]; database ids pubchem:132031638, npatlas:NPA028340

Genes, in cluster order
XNC2_2360 (CEK23354.1; 165 aa, + strand): hypothetical protein
XNC2_2361 (CEK23355.1; 117 aa, + strand): conserved hypothetical protein
XNC2_2362 (CEK23356.1; 187 aa, - strand): conserved hypothetical protein
XNC2_2363 (CEK23357.1; 101 aa, - strand): conserved hypothetical protein
XNC2_2364 (CEK23358.1; 28 aa, - strand): hypothetical protein
XNC2_2365 (CEK23359.1; 801 aa, - strand): putative Aculeacin A acylase precursor [Contains: Aculeacin A small subunit; Aculeacin A large subunit]. EC 3.5.1.11
XNC2_2366 (CEK23360.1; 319 aa, - strand): putative Clavaminate synthase. predicted role: biosynthetic, additional; domain order TauD; EC 1.14.11.21
XNC2_2367 (CEK23361.1; 247 aa, - strand): conserved hypothetical protein
XNC2_2368 (CEK23362.1; 86 aa, - strand): hypothetical protein
XNC2_2369 (CEK23363.1; 542 aa, - strand): putative transport proteins (ABC superfamily, membrane (N-terminal), atp_bind (C-terminal)). predicted role: transport; EC 3.6.3.41
XNC2_2370 (CEK23364.1; 3642 aa, - strand): putative Phenylalanine racemase (ATP-hydrolyzing). predicted role: biosynthetic; domain order Condensation_LCL - AMP-binding - PCP - Condensation_LCL - AMP-binding - PCP - Condensation_DCL - AMP-binding - PP-binding - Thioesterase; EC 5.1.1.11, 6.2.1.26
XNC2_2371 (CEK23365.1; 1138 aa, - strand): conserved hypothetical protein. predicted role: biosynthetic; domain order Condensation_LCL - AMP-binding - PCP
XNC2_2372 (CEK23366.1; 3277 aa, - strand): putative Ornithine racemase. predicted role: biosynthetic; domain order Condensation_LCL - AMP-binding - PCP - Condensation_LCL - AMP-binding - PCP - Condensation_Dual - AMP-binding - PCP; EC 5.1.1.12
XNC2_2373 (CEK23367.1; 2773 aa, - strand): putative Ornithine racemase. predicted role: biosynthetic; domain order Condensation_Starter - AMP-binding - PCP - Condensation_Dual - AMP-binding - PCP - Condensation_LCL - PCP; EC 5.1.1.12
XNC2_2374 (CEK23368.1; 151 aa, - strand): conserved hypothetical protein
XNC2_2375 (CEK23369.1; 285 aa, - strand): conserved hypothetical protein
XNC2_2376 (CEK23370.1; 435 aa, - strand): Diaminobutyrate--2-oxoglutarate transaminase (Diaminobutyrate--2-oxoglutarate aminotransferase) (L-2,4-diaminobutyric acid transaminase) (DABA aminotransferase). predicted role: biosynthetic, additional; domain order Aminotran_3; EC 2.6.1.76

Assembly line
Modules named Unk have no recorded position, so they may be out of order or listed twice.
Module Unk01 on XNC2_2370 (NRPS type1): adenylation selecting N6-hydroxylysine, lysine [Structure-based inference [PMID 29625040]]. inactive
Module Unk02 on XNC2_2370 (NRPS type1): adenylation selecting beta-hydroxyarginine, dehydroarginine, arginine [Structure-based inference [PMID 29625040]]. inactive
Module Unk03 on XNC2_2370 (NRPS type1): adenylation selecting N6-hydroxylysine, lysine [Structure-based inference [PMID 29625040]]. inactive
Module Unk04 on XNC2_2371 (NRPS type1): adenylation selecting histidine [Structure-based inference [PMID 29625040]]. inactive
Module Unk05 on XNC2_2372 (NRPS type1): adenylation selecting glycine [Structure-based inference [PMID 29625040]]. inactive
Module Unk06 on XNC2_2372 (NRPS type1): adenylation selecting ornithine [Structure-based inference [PMID 29625040]]. inactive
Module Unk07 on XNC2_2372 (NRPS type1): adenylation selecting proline [Structure-based inference [PMID 29625040]]. inactive
Module Unk08 on XNC2_2373 (NRPS type1): adenylation selecting lysine [Structure-based inference [PMID 29625040]]. inactive
Module Unk09 on XNC2_2373 (NRPS type1): adenylation selecting 3R-hydroxy-2,4-diaminobutyric acid, 2,4-diaminobutyric acid [Structure-based inference [PMID 29625040]]. inactive

References: PMID 29625040, doi:10.1016/j.molcel.2018.03.001